# LEPR homodimer complex (Leptin receptor, LEPR, UniProt P48357)

Organism: Homo sapiens

## Function
Receptor for obesity factor (leptin). On ligand binding, mediates signaling through JAK2/STAT3. Involved in the regulation of fat metabolism and, in a hematopoietic pathway, required for normal lymphopoiesis. May play a role in reproduction. Can also mediate the ERK/FOS signaling pathway (By similarity).